Caption: (A) Full mechanistic diagram of JAK/STAT pathway (B) Cross-repression system of APT and SLBO. STAT activates apt and slbo transcription leading to the production of apt and slbo mRNA and translation into APT and SLBO proteins. SLBO represses apt translation while APT suppresses slbo transcription and function. High APT levels make the cell stationary and high SLBO levels make the cell motile. However, which state dominates cannot be determined from this qualitative diagram alone.
Paper: Development and Analysis of a Quantitative Mathematical Model of Bistability in the Cross Repression System Between APT and SLBO Within the JAK/STAT Signaling Pathway. Alyssa Berez, et al. Front Physiol. 2020;11:803. PMC7401978, F2
Pathway figure: Full mechanistic diagram of JAK/STAT pathway (B) Cross-repression system of APT and SLBO
